Organism: Homo sapiens
Type: enzyme
General function: Involved in calcium channel activity
Specific function: Core component of multiple SCF-like ECS (Elongin-Cullin 2/5-SOCS-box protein) E3 ubiquitin-protein ligase complexes, which mediate the ubiquitination and subsequent proteasomal degradation of target proteins. As a scaffold protein may contribute to catalysis through positioning of the substrate and the ubiquitin- conjugating enzyme. The functional specificity of the E3 ubiquitin-protein ligase complex depends on the variable substrate recognition component. ECS(SOCS1) seems to direct ubiquitination of JAk2. Seems to be involved poteosomal degradation of p53/TP53 stimulated by adenovirus E1B-55 kDa protein. May form a cell surface vasopressin receptor
Domains: Cullin (PF00888), Cullin_Nedd8 (PF10557)

## Associated metabolites
Vasopressin

## Gene Ontology
Component: ubiquitin ligase complex; cullin-ring ubiquitin ligase complex; protein complex; macromolecular complex
Function: binding; enzyme binding; ubiquitin protein ligase binding; protein binding
Process: ubiquitin-dependent protein catabolic process; metabolic process; modification-dependent protein catabolic process; modification-dependent macromolecule catabolic process; cellular macromolecule catabolic process; macromolecule catabolic process; catabolic process

## References
PMID 14702039, PMID 15489334, PMID 18669648, PMID 9037604, PMID 10230407, PMID 10597293, PMID 11384984, PMID 12186903, PMID 15574592, PMID 15601820, PMID 16325183

Protein: Cullin-5 (gene CUL5, UniProt Q93034, HMDBP01827, locus 11q22.3); also called CUL-5, VACM-1, Vasopressin-activated calcium-mobilizing receptor 1